Pathway figure: Comprehensively dissecting the hub regulation of PkaC on high‐productivity and pellet macromorphology in citric acid producing Aspergillus niger
Paper: Comprehensively dissecting the hub regulation of PkaC on high‐productivity and pellet macromorphology in citric acid producing Aspergillus niger . Xiaomei Zheng, et al. Microb Biotechnol. 2022 Jun;15(6):1867-1882. PMC9151341, F6

Caption: Predicted regulation network of pkaC based on the coexpression analysis. It demonstrated that the protein kinase PkaC could be the hub regulator involved in cell signalling, cell metabolism and morphology (blue boxes). The genes labelled in green boxes were down‐regulated with opposite gene expression pattern of pkaC, while the genes labelled in yellow boxes were up‐regulated by pkaC. The components in cAMP‐PKA signalling pathway were shown in green circles (down‐regulated), yellow circles (up‐regulated) and grey circles (not‐regulated). EMP, Embden–Meyerhof–Parnas pathway; GAC, glyoxylic acid cycle; OAA, oxaloacetic acid transport and metabolism; PPP, pentose phosphate pathway.
